ARHGAP18 (Rho GTPase activating protein 18)
Signalling relations curated in SPIKE. Organism: Homo sapiens.

- Member of: RhoGAPs (family)
- Upstream: ATR regulates (effect not stated) ARHGAP18 by phosphorylation. Stokes et al (Comb Lab) [Stokes 2007, PMID 18077418]
- Interacts with: MPHOSPH6 (Y2H) [PMID 17145710]; PALS2 (Y2H) [PMID 15231747]